Ptgds (MGI:MGI:99261)
GO-CAM causal activity model. Organism: Mus musculus.

Annotated activities:
- Ptgds acts causally upstream of or within negative regulation of male germ cell proliferation [genetic interaction: PMID 25142465]